pyridoxal 5'-phosphate salvage pathway

Organism: Homo sapiens
Source: HumanCyc (Pathway Commons 12) PLPSAL-PWY

Steps, following the curated links (steps without a link are placed after those that make their inputs):

Reaction 1: ATP + pyridoxine → ADP + pyridoxine-5'-phosphate + H+
ATP + pyridoxine → ADP + H+ + pyridoxine-5'-phosphate
Compartment: cytosol
Enzyme or catalyst: Pyridoxal kinase (PDXK) (EC 2.7.1.-)
Leads to: step 2

Reaction 2: pyridoxine-5'-phosphate + oxygen → hydrogen peroxide + pyridoxal 5'-phosphate
O2 + pyridoxine-5'-phosphate → hydrogen peroxide + pyridoxal-P
Compartment: cytosol
Enzyme or catalyst: Pyridoxine-5'-phosphate oxidase (PNPO) | pyridoxine-5-prime-phosphate oxidase (HS11933-MONOMER) (EC 1.4.3.5)

Reaction 3: ATP + pyridoxamine → ADP + pyridoxamine 5'-phosphate + H+
ATP + pyridoxamine → ADP + pyridoxamine 5'-phosphate + H+
Compartment: cytosol
Enzyme or catalyst: Pyridoxal kinase (PDXK) (EC 2.7.1.35)
Leads to: step 4

Reaction 4: pyridoxamine 5'-phosphate + oxygen + H2O → ammonia + hydrogen peroxide + pyridoxal 5'-phosphate + H+
O2 + H2O + pyridoxamine 5'-phosphate → ammonia + hydrogen peroxide + H+ + pyridoxal-P
Compartment: cytosol
Enzyme or catalyst: Pyridoxine-5'-phosphate oxidase (PNPO) | pyridoxine-5-prime-phosphate oxidase (HS11933-MONOMER) (EC 1.4.3.5)

Reaction 5: ATP + pyridoxal = ADP + pyridoxal 5'-phosphate + H+
ATP + pyridoxal → ADP + H+ + pyridoxal-P
Compartment: cytosol
Enzyme or catalyst: Pyridoxal kinase (PDXK) (EC 2.7.1.35)

Genes (3): HS11933-MONOMER, PDXK, PNPO